AxyP, Cytochrome P450 (MITE MITE0000531; uniprot UPI00089BB51F, genpept SDW64743.1)

Cofactors: Heme, Fe
Dual C–N bond formation on the core peptide WNW

Reaction 1: biaryl bond formation. AxyP catalyzes two C–N bonds within the core motif WNW
  CCC(C)C(NC(=O)C(CCCNC(=N)N)NC(=O)C(CCCNC(=N)N)NC(=O)C(CC(C)C)NC(=O)C(N)CCSC)C(=O)NC(Cc1ccccc1)C(=O)NCC(=O)NC(C(=O)NC(CCCCN)C(=O)N1CCCC1C(=O)NC(C)C(=O)NC(CC(C)C)C(=O)NC(CCCNC(=N)N)C(=O)NC(Cc1c[nH]c2ccccc12)C(=O)NC(CC(N)=O)C(=O)NC(Cc1c[nH]c2ccccc12)C(=O)O)C(C)O => CCC(C)C(NC(=O)C(CCCNC(=N)N)NC(=O)C(CCCNC(=N)N)NC(=O)C(CC(C)C)NC(=O)C(N)CCSC)C(=O)NC(Cc1ccccc1)C(=O)NCC(=O)NC(C(=O)NC(CCCCN)C(=O)N1CCCC1C(=O)NC(C)C(=O)NC(CC(C)C)C(=O)NC(CCCNC(=N)N)C(=O)N1C2CC3(c4ccccc4NC13)n1cc(c3ccccc31)CC(C(=O)O)NC(=O)C(CC(N)=O)NC2=O)C(C)O (AxyP catalyzes two separate C–N bonds, one intramolecular cross-linking (W1 to its own backbone nitrogen) and second between W1-W3 on the core motif of precursor peptide AxyA. The cross-linked mature product is Xylanisin A and B. AxyA: MLRRIFGTKPALRWNW ) [intermediate]
  reaction SMARTS: [#6:1]-[#6:2]-[#6:3](-[#6:5](-[#6:45](-[#7:47]-[#6:48](-[#6:56](-[#7:58]-[#6:59]-[#6:60](-[#7:62]-[#6:63](-[#6:143](-[#8:145])-[#6:144])-[#6:64](-[#7:66]-[#6:67](-[#6:73](-[#7:75]1-[#6:79](-[#6:80](-[#7:82]-[#6:83](-[#6:85](-[#7:87]-[#6:88](-[#6:93](-[#7:95]-[#6:96](-[#6:104](-[#7:106]-[#6:107](-[#6:118](-[#7:120]-[#6:121](-[#6:126](-[#7:128]-[#6:129](-[#6:140](-[#8:142])=[#8:141])-[#6:130]-[#6:131]2:[#6:139]3:[#6:134](:[#6:135]:[#6:136]:[#6:137]:[#6:138]:3):[#7:133]:[#6:132]:2)=[#8:127])-[#6:122]-[#6:123](=[#8:125])-[#7:124])=[#8:119])-[#6:108]-[#6:109]2:[#6:117]3:[#6:112](:[#6:113]:[#6:114]:[#6:115]:[#6:116]:3):[#7:111]:[#6:110]:2)=[#8:105])-[#6:97]-[#6:98]-[#6:99]-[#7:100]-[#6:101](-[#7:103])=[#7:102])=[#8:94])-[#6:89]-[#6:90](-[#6:92])-[#6:91])=[#8:86])-[#6:84])=[#8:81])-[#6:78]-[#6:77]-[#6:76]-1)=[#8:74])-[#6:68]-[#6:69]-[#6:70]-[#6:71]-[#7:72])=[#8:65])=[#8:61])=[#8:57])-[#6:49]-[#6:50]1:[#6:55]:[#6:54]:[#6:53]:[#6:52]:[#6:51]:1)=[#8:46])-[#7:6]-[#6:7](-[#6:9](-[#7:17]-[#6:18](-[#6:20](-[#7:28]-[#6:29](-[#6:31](-[#7:36]-[#6:37](-[#6:39](-[#6:41]-[#6:42]-[#16:43]-[#6:44])-[#7:40])=[#8:38])-[#6:32]-[#6:33](-[#6:35])-[#6:34])=[#8:30])-[#6:21]-[#6:22]-[#6:23]-[#7:24]-[#6:25](-[#7:27])=[#7:26])=[#8:19])-[#6:10]-[#6:11]-[#6:12]-[#7:13]-[#6:14](-[#7:16])=[#7:15])=[#8:8])-[#6:4]>>[#6:1]-[#6:2]-[#6:3](-[#6:5](-[#6:45](-[#7:47]-[#6:48](-[#6:56](-[#7:58]-[#6:59]-[#6:60](-[#7:62]-[#6:63](-[#6:143](-[#8:145])-[#6:144])-[#6:64](-[#7:66]-[#6:67](-[#6:73](-[#7:75]1-[#6:79](-[#6:80](-[#7:82]-[#6:83](-[#6:85](-[#7:87]-[#6:88](-[#6:93](-[#7:95]-[#6:96](-[#6:104](-[#7:106]2-[#6:110]3-[#7:111]-[#6:112]4:[#6:117](-[#6:109]5-3-[#7:133]3:[#6:134]6:[#6:139](:[#6:131](:[#6:132]:3)-[#6:130]-[#6:129](-[#6:140](-[#8:142])=[#8:141])-[#7:128]-[#6:126](=[#8:127])-[#6:121](-[#6:122]-[#6:123](=[#8:125])-[#7:124])-[#7:120]-[#6:118](=[#8:119])-[#6:107]-2-[#6:108]-5):[#6:138]:[#6:137]:[#6:136]:[#6:135]:6):[#6:116]:[#6:115]:[#6:114]:[#6:113]:4)=[#8:105])-[#6:97]-[#6:98]-[#6:99]-[#7:100]-[#6:101](-[#7:103])=[#7:102])=[#8:94])-[#6:89]-[#6:90](-[#6:91])-[#6:92])=[#8:86])-[#6:84])=[#8:81])-[#6:78]-[#6:77]-[#6:76]-1)=[#8:74])-[#6:68]-[#6:69]-[#6:70]-[#6:71]-[#7:72])=[#8:65])=[#8:61])=[#8:57])-[#6:49]-[#6:50]1:[#6:55]:[#6:54]:[#6:53]:[#6:52]:[#6:51]:1)=[#8:46])-[#7:6]-[#6:7](-[#6:9](-[#7:17]-[#6:18](-[#6:20](-[#7:28]-[#6:29](-[#6:31](-[#7:36]-[#6:37](-[#6:39](-[#6:41]-[#6:42]-[#16:43]-[#6:44])-[#7:40])=[#8:38])-[#6:32]-[#6:33](-[#6:35])-[#6:34])=[#8:30])-[#6:21]-[#6:22]-[#6:23]-[#7:24]-[#6:25](-[#7:27])=[#7:26])=[#8:19])-[#6:10]-[#6:11]-[#6:12]-[#7:13]-[#6:14](-[#7:16])=[#7:15])=[#8:8])-[#6:4]
  evidence: Heterologous expression; doi:10.1021/jacs.3c07416

References: doi:10.1021/jacs.3c07416